Ortholog: Ranavirus ribonuclease III
KEGG ortholog K27507

Functional classification
- KEGG Orthology (KO) > Not Included in Pathway or Brite > Unclassified: genetic information processing > Viral proteins
